acetan biosynthesis

Organisms with evidence: Komagataeibacter xylinus
Source: MetaCyc
The source copy stores no step order; order and directions below are inferred from shared metabolites.

Reactions in order:
1. UDP-α-D-glucose + di-trans,octa-cis-undecaprenyl phosphate => UMP + α-D-glucopyranosyl-diphosphoundecaprenol (EC 2.7.8.31; RXN-11791)
   enzyme: UDP-glucose:undecaprenyl-phosphate glucose-1-phosphate transferase [Escherichia coli], encoded by wcaJ (b2047); located in inner membrane (sensu Gram-negative Bacteria)
   enzyme: undecaprenyl-phosphate glucose phosphotransferase [Xanthomonas campestris], encoded by gumD (Q56770)
   enzyme: undecaprenyl-phosphate glucose phosphotransferase [Gluconacetobacter xylinus], encoded by aceA (Q44576)
2. UDP-α-D-glucose + α-D-glucopyranosyl-diphosphoundecaprenol => β-D-glucosyl-(1,4)-α-D-glucosyl-diphosphoundecaprenol + UDP + H+ (EC 2.4.1.-; RXN-11792)
   enzyme: α-D-glucopyranosyl-diphosphoundecaprenol glucosyltransferase [Xanthomonas campestris], encoded by gumM (Q56779)
   enzyme: α-D-glucopyranosyl-diphosphoundecaprenol glucosyltransferase [Gluconacetobacter xylinus], encoded by aceB (Q44577)
3. GDP-α-D-mannose + β-D-glucosyl-(1,4)-α-D-glucosyl-diphosphoundecaprenol => GDP + α-D-Man-(1→3)-β-D-Glc-(1→4)-α-D-Glc-1-diphospho-ditrans,octacis-undecaprenol + H+ (EC 2.4.1.252; RXN-11788)
   enzyme: GDP-mannose:cellobiosyl-diphosphopolyprenol α-mannosyltransferase [Gluconacetobacter xylinus], encoded by aceC (Q44571)
   enzyme: GDP-mannose:cellobiosyl-diphosphopolyprenol α-mannosyltransferase [Xanthomonas campestris], encoded by gumH (Q56774)
   enzyme: GDP-mannose:cellobiosyl-diphosphopolyprenol alpha-mannosyltransferase [Gluconacetobacter xylinus], encoded by aceC (Q44574); located in cytosol
4. UDP-α-D-glucuronate + α-D-Man-(1→3)-β-D-Glc-(1→4)-α-D-Glc-1-diphospho-ditrans,octacis-undecaprenol => UDP + β-D-GlcA-(1→2)-α-D-Man-(1→3)-β-D-Glc-(1→4)-α-D-Glc-1-diphospho-ditrans,octacis-undecaprenol + H+ (EC 2.4.1.264; RXN-11790)
   enzyme: D-Man-α-(1,3)-D-Glc-β-(1,4)-D-Glc-α-1-diphosphoundecaprenol β-1,2-glucuronyltransferase [Xanthomonas campestris], encoded by gumK (Q8GCH2)
5. UDP-α-D-glucose + β-D-GlcA-(1→2)-α-D-Man-(1→3)-β-D-Glc-(1→4)-α-D-Glc-1-diphospho-ditrans,octacis-undecaprenol => α-D-glucosyl-(1,2)-β-D-glucuronate-(1,2)-α-D-mannosyl-(1,3)-β-D-glucosyl-(1,4)-α-D-glucosyl-diphosphoundecaprenol + UDP + H+ (EC 2.4.1.-; RXN-11805)
   enzyme: β-D-glucoronate-(1,2)-α-D-mannosyl-(1,3)-β-D-glucosyl-(1,4)-α-D-glucosyl-diphosphoundecaprenol glucosyltransferase [Gluconacetobacter xylinus], encoded by aceQ (Q8RR90)
6. UDP-α-D-glucose + α-D-glucosyl-(1,2)-β-D-glucuronate-(1,2)-α-D-mannosyl-(1,3)-β-D-glucosyl-(1,4)-α-D-glucosyl-diphosphoundecaprenol => β-D-glucosyl-(1,6)-α-D-glucosyl-(1,2)-β-D-glucuronate-(1,2)-α-D-mannosyl-(1,3)-β-D-glucosyl-(1,4)-α-D-glucosyl-diphosphoundecaprenol + UDP + H+ (EC 2.4.1.-; RXN-11806)
   enzyme: α-D-glucosyl-(1,2)-β-D-glucoronate-(1,2)-α-D-mannosyl-(1,3)-β-D-glucosyl-(1,4)-α-D-glucosyl-diphosphoundecaprenol β-D-1,6 glucosyl transferase [Gluconacetobacter xylinus], encoded by aceP (Q9XBL5)
7. β-D-glucosyl-(1,6)-α-D-glucosyl-(1,2)-β-D-glucuronate-(1,2)-α-D-mannosyl-(1,3)-β-D-glucosyl-(1,4)-α-D-glucosyl-diphosphoundecaprenol + dTDP-β-L-rhamnose => β-L-rhamnosyl-(1,6)-β-D-glucosyl-(1,6)-α-D-glucosyl-(1,2)-β-D-glucuronate-(1,2)-α-D-mannosyl-(1,3)-β-D-glucosyl-(1,4)-α-D-glucosyl-diphosphoundecaprenol + dTDP + H+ (RXN-11807)
   enzyme: β-D-glucosyl-(1,6)-α-D-glucosyl-(1,2)-β-D-glucoronate-(1,2)-α-D-mannosyl-(1,3)-β-D-glucosyl-(1,4)-α-D-glucosyl-diphosphoundecaprenol rhamnosyltransferase [Gluconacetobacter xylinus], encoded by aceR (Q8RR91)
8. β-L-rhamnosyl-(1,6)-β-D-glucosyl-(1,6)-α-D-glucosyl-(1,2)-β-D-glucuronate-(1,2)-α-D-mannosyl-(1,3)-β-D-glucosyl-(1,4)-α-D-glucosyl-diphosphoundecaprenol + acetyl-CoA => β-L-rhamnosyl-(1,6)-β-D-glucosyl-(1,6)-α-D-glucosyl-(1,2)-β-D-glucuronate-(1,2)-6-O-acetyl-α-D-mannosyl-(1,3)-β-D-glucosyl-(1,4)-α-D-glucosyl-diphosphoundecaprenol + coenzyme A (RXN-11808)
   enzyme: β-L-rhamnosyl-(1,6)-β-D-glucosyl-(1,6)-α-D-glucosyl-(1,2)-β-D-glucoronate-(1,2)-α-D-mannosyl-(1,3)-β-D-glucosyl-(1,4)-α-D-glucosyl-diphosphoundecaprenol mannosyl:acertyl transferase, gene not recorded
9. β-L-rhamnosyl-(1,6)-β-D-glucosyl-(1,6)-α-D-glucosyl-(1,2)-β-D-glucuronate-(1,2)-6-O-acetyl-α-D-mannosyl-(1,3)-β-D-glucosyl-(1,4)-α-D-glucosyl-diphosphoundecaprenol + acetyl-CoA => β-L-rhamnosyl-(1,6)-β-D-glucosyl-(1,6)-α-D-glucosyl-(1,2)-β-D-glucuronate-(1,2)-6-O-acetyl-α-D-mannosyl-(1,3)-β-D-glucosyl-(1,4)-6-O-acetyl-α-D-glucosyl-diphosphoundecaprenol + coenzyme A (RXN-11809)
   no enzyme is linked to this step in the database
10. β-L-rhamnosyl-(1,6)-β-D-glucosyl-(1,6)-α-D-glucosyl-(1,2)-β-D-glucuronate-(1,2)-6-O-acetyl-α-D-mannosyl-(1,3)-β-D-glucosyl-(1,4)-6-O-acetyl-α-D-glucosyl-diphosphoundecaprenol + H+ [out] => β-L-rhamnosyl-(1,6)-β-D-glucosyl-(1,6)-α-D-glucosyl-(1,2)-β-D-glucuronate-(1,2)-6-O-acetyl-α-D-mannosyl-(1,3)-β-D-glucosyl-(1,4)-6-O-acetyl-α-D-glucosyl-diphosphoundecaprenol [out] + H+ (TRANS-RXN-449)
   no enzyme is linked to this step in the database
11. β-L-rhamnosyl-(1,6)-β-D-glucosyl-(1,6)-α-D-glucosyl-(1,2)-β-D-glucuronate-(1,2)-6-O-acetyl-α-D-mannosyl-(1,3)-β-D-glucosyl-(1,4)-6-O-acetyl-α-D-glucosyl-diphosphoundecaprenol => acetan + di-trans,octa-cis-undecaprenyl diphosphate (RXN-11810)
   no enzyme is linked to this step in the database
   follows step 9

Genes (11): wcaJ, gumD, aceA, gumM, aceB, aceC, gumH, gumK, aceQ, aceP, aceR

Identifier: PWY-6658
Pathway class: Polysaccharide Biosynthesis
Expected taxonomic range: Bacteria
Key reactions: beta-D-glucosyl-(1,6)-alpha-D-glucosyl-(1,2)-beta-D-glucoronate-(1,2)-alpha-D-mannosyl-(1,3)-beta-D-glucosyl-(1,4)-alpha-D-glucosyl-diphosphoundecaprenol rhamnosyltransferase
References: PMID 7780996, 10411277, 7727341, 8935665, 8988363, 12150936, 8370027

Summary:
Acetan is an acidic heteropolysaccharide produced by the bacterium Gluconacetobacter xylinus (previously known as Acetobacter xylinum) that consists of a cellulose backbone with side-chains attached to alternate glucose units.

The polymer is composed of repeating units of a heptasaccharide with the following structure: α-L-rhamnose-(1->6)-β-D-glucose-(1->6)-α-D-glucose-(1->4)-β-D-glucuronate-(1->2)-α-D-mannose-(1->3)-β-D-glucose-(1->4)-β-D-glucose. These repeating units are attached to each other via β(1->4) links between the terminal two glucose units, forming a cellulose backbone with alternating pentasaccharide branches [PMID 8370027, 7780996].

The biosynthetic pathway by which acetan is produced involves several steps:

(1) assembly of heptasaccharide subunits attached to an inner-membrane polyprenol phosphate carrier

(2) addition of acetyl groups

(3) polymerization of the heptasaccharide repeating units and secretion out of the cell.

The genes that encode the enzymes of this pathway are located in a cluster, which was identified and isolated using PCR amplification of a conserved region of UDP-glycosyl transferase enzymes from other organisms [PMID 7727341]. The initial work identified three genes - aceA, aceC, and manB - a gene that encodes a bifunctional phosphomannose isomerase/GDP-mannose pyrophosphorylase. Further work identified several additional genes, including aceC, aceP, aceQ and aceR. Gene-disrupted mutants were prepared for almost all genes, and the activity of their products was identified [PMID 8935665, 8988363, 10411277, 12150936].

The final assembly of the polymer involves the translocation of the matture pentasaccharide unit from the cytoplasm to the periplasm, polymerization and export via the outer membrane. Two genes proposed to be involved in this process are aceD and aceE [PMID 8988363].
